Candidate Homo sapiens genes, from OCR of the figure and alias matching: APP, EGFR, SRC, GRB2, RHO, FLNA

Caption: The P2Y2R modulates a variety of cellular processes through classical G protein-coupled receptor pathways and unique receptor motifs. Activation of the P2Y2R by ATP or UTP stimulates the Gq-dependent activation of PLC leading to the generation of IP3 and DAG. IP3 triggers a release of Ca2+ from intracellular stores leading to an increase in [Ca2+]i and the activation of Ca2+-dependent proteins, whereas DAG serves to activate PKC leading to activation of a variety of downstream proteins including RAFTK; also known as Pyk2) and the MAP kinases ERK1/2. The Src-homology-3 (SH3) domains in the C-terminus allow the P2Y2R to stimulate Src-dependent transactivation of growth factor receptors and their downstream signaling molecules Shc and Grb2 leading to ERK1/2 and p38 activation of cell proliferation and neurite outgrowth. The P2Y2R also has been shown to upregulate VCAM-1 through a pathway involving VEGFR-2. Furthermore, P2Y2R activation has been shown to stimulate the PI3K/Akt pathway to inhibit apoptosis in neurons, a response that was dependent on Src activation. SH3 domains also allow the P2Y2R to interact with the actin cytoskeleton via the actin-binding protein filamin A (FLNa). Alternatively the P2Y2R can access the actin cytoskeleton through an extracellular RGD domain that interacts with αvβ3/5 integrins to enable activation of Go and G12 proteins allowing the P2Y2R to stimulate cell migration, phagocytosis, neurite outgrowth, and diapedesis by activating the cytoskeletal regulators Rac and Rho. Lastly, the P2Y2R is able to activate the matrix metalloproteases ADAM10 and ADAM17 to induce non-amyloidogenic APP processing and shedding of growth factors.
Paper: P2 Receptors for Extracellular Nucleotides in the Central Nervous System: Role of P2X7 and P2Y2 Receptor Interactions in Neuroinflammation. Gary A. Weisman, et al. Mol Neurobiol. ;46(1):96-113. PMC3439567, F2
Pathway figure: P2 Receptors for Extracellular Nucleotides in the Central Nervous System: Role of P2X7 and P2Y2 Receptor Interactions in Neuroinflammation
